EC 4.1.2.45: trans-o-hydroxybenzylidenepyruvate hydratase-aldolase

Reaction catalysed:
- (3E)-4-(2-hydroxyphenyl)-2-oxobut-3-enoate + H2O = salicylaldehyde + pyruvate
Other names: 2'-hydroxybenzalpyruvate aldolase
Comments:
- This enzyme is involved in naphthalene degradation.
- The enzyme catalyzes a retro-aldol reaction in vitro, and it accepts a broad range of aldehydes and 4-substituted 2-oxobut-3-enoates as substrates.
Class: Lyases (EC 4.-.-.-) > Carbon-carbon lyases (EC 4.1.-.-) > Aldehyde-lyases (EC 4.1.2.-)
Rhea reactions: (3E)-4-(2-hydroxyphenyl)-2-oxobut-3-enoate + H2O = salicylaldehyde + pyruvate (RHEA:27389)
Pathways recorded on its proteins:
- Aromatic compound metabolism; naphthalene degradation (5)

Swiss-Prot proteins (5 in 4 organisms):
- Pseudomonas aeruginosa: pahE (P0A142)
- Pseudomonas putida (Arthrobacter siderocapsulatus): nahE (Q51947), nahE (P0A144)
- Pseudomonas sp. (strain C18): doxI (P0A143)
- Sphingobium xenophagum: nsaE (Q9X9Q6)
